CMP-8-amino-3,8-dideoxy-D-manno-octulosonate biosynthesis

8 reactions in ModelSEED biochemistry, ordered through shared intermediates.

1. D-arabinose-5-phosphate aldose-ketose-isomerase (rxn01117): D-Arabinose5-phosphate <=> D-Ribulose5-phosphate. EC 5.3.1.13; dG'0 0.6 +/- 0.2 kcal/mol (openTECR)
2. phosphoenolpyruvate:D-arabinose-5-phosphate C-(1-carboxyvinyl)transferase (phosphate-hydrolysing, 2-carboxy-2-oxoethyl-forming) (rxn02331): H2O + Phosphoenolpyruvate + D-Arabinose5-phosphate => Phosphate + 3-Deoxy-D-manno-octulosonate8-phosphate. EC 2.5.1.55, 4.1.2.16; dG'0 -16.8 +/- 0.7 kcal/mol (eQuilibrator)
3. 3-Deoxy-D-manno-octulosonate-8-phosphate 8-phosphohydrolase (rxn02404): H2O + 3-Deoxy-D-manno-octulosonate8-phosphate <=> Phosphate + KDO. EC 3.1.3.45; dG'0 -1.8 +/- 0.5 kcal/mol (eQuilibrator)
4. unnamed reaction (rxn42042): O2 + KDO => H2O2 + (2R,4R,5R,6S)-2,4,5-trihydroxy-6-[(1S)-1-hydroxy-2-oxoethyl]oxane-2-carboxylate. EC 1.1.3.48
5. unnamed reaction (rxn47366): L-Glutamate + (2R,4R,5R,6S)-2,4,5-trihydroxy-6-[(1S)-1-hydroxy-2-oxoethyl]oxane-2-carboxylate <=> 2-Oxoglutarate + 8-amino-3,8-dideoxy-D-manno-2-octulosonate. EC 2.6.1.109; dG'0 0.1 +/- 0.5 kcal/mol (eQuilibrator)
6. unnamed reaction (rxn44685): CTP + 8-amino-3,8-dideoxy-D-manno-2-octulosonate => PPi + CMP-8-amino-3,8-dideoxy-alpha-D-manno-octulosonate. EC 2.7.7.90
7. unnamed reaction (rxn43142): D-Arabinose5-phosphate <=> D-arabinofuranose 5-phosphate. dG'0 0.1 +/- 0.6 kcal/mol (eQuilibrator)
8. unnamed reaction (rxn43138): H2O + Phosphoenolpyruvate + D-arabinofuranose 5-phosphate => Phosphate + 3-Deoxy-D-manno-octulosonate8-phosphate. EC 2.5.1.55; dG'0 -16.9 +/- 0.4 kcal/mol (eQuilibrator)

Classes: CMP-3-deoxy-D-manno-octulosonate Biosynthesis; CMP-sugar Biosynthesis; Sugar Nucleotide Biosynthesis; Sugar Biosynthesis; Carbohydrate Biosynthesis